Reaction: 2 H2O + NADP+ + Berbamunine <-> H+ + NADPH + O2 + (S)-N-Methylcoclaurine + (R)-N-Methylcoclaurine (SABIO-RK)
Pathways: Biosynthesis of secondary metabolites; Isoquinoline alkaloid biosynthesis
KEGG Reaction: R04694